Organism: Glycine max (Soybean) (Glycine hispida)

Sub-pathway: malonyl-CoA from acetyl-CoA
Step 1 of 1: Acetyl-coenzyme A carboxylase carboxyl transferase subunit beta, chloroplastic, gene accD, UniProt P49158, EC 2.1.3.15
  N(6)-carboxybiotinyl-L-lysyl-[protein] + acetyl-CoA = N(6)-biotinyl-L-lysyl-[protein] + malonyl-CoA [RHEA:54728]
  Cofactors: Zn(2+)
  Location: Plastid, chloroplast stroma
  Evidence for the pathway: by sequence model

Pathway: malonyl-CoA biosynthesis (lipid metabolism) in Glycine max (Soybean) (Glycine hispida).
